a beta-D-xylosyl-(1<->1')-N-acylsphing-4-enine + cholesterol = cholesteryl 3-beta-D-xyloside + an N-acylsphing-4-enine
Rhea reaction RHEA:70239

Left side:
- a beta-D-xylosyl-(1<->1')-N-acylsphing-4-enine [xylosyl-β-D-ceramide(d18:1(4E))]: CHEBI:189068; formula C24H44NO7R, charge 0; SMILES *C(=O)N[C@@H](CO[C@@H]1OC[C@@H](O)[C@H](O)[C@H]1O)[C@H](O)/C=C/CCCCCCCCCCCCC
- cholesterol: CHEBI:16113; formula C27H46O, charge 0; SMILES CC(C)CCC[C@@H](C)[C@H]1CC[C@H]2[C@@H]3CC=C4C[C@@H](O)CC[C@]4(C)[C@H]3CC[C@]12C
Right side:
- cholesteryl 3-beta-D-xyloside [cholesteryl β-D-xyloside]: CHEBI:189067; formula C32H54O5, charge 0; SMILES CC(C)CCC[C@@H](C)[C@H]1CC[C@H]2[C@@H]3CC=C4C[C@@H](O[C@@H]5OC[C@@H](O)[C@H](O)[C@H]5O)CC[C@]4(C)[C@H]3CC[C@]12C
- an N-acylsphing-4-enine [N-acylsphingosine]: CHEBI:52639; formula C19H36NO3R, charge 0; SMILES [1*]C(=O)N[C@@H](CO)[C@H](O)/C=C/CCCCCCCCCCCCC
Reaction SMILES (left to right): *C(=O)N[C@@H](CO[C@@H]1OC[C@@H](O)[C@H](O)[C@H]1O)[C@H](O)/C=C/CCCCCCCCCCCCC.[H][C@@]12C/C=C3/C[C@@H](O)CC[C@]3(C)[C@@]1([H])CC[C@@]1(C)[C@@]2([H])CC[C@]1([H])[C@H](C)CCCC(C)C>>[H][C@@]12CC=C3C[C@@H](O[C@@H]4OC[C@@H](O)[C@H](O)[C@H]4O)CC[C@]3(C)[C@@]1([H])CC[C@@]1(C)[C@@]2([H])CC[C@]1([H])[C@H](C)CCCC(C)C.[1*]C(=O)N[C@@H](CO)[C@H](O)/C=C/CCCCCCCCCCCCC
Status: approved, chemically balanced.
General form of 1 reaction(s):
- beta-D-xylosyl-(1<->1')-N-(9Z-octadecenoyl)-sphing-4-enine + cholesterol = cholesteryl 3-beta-D-xyloside + N-(9Z-octadecenoyl)-sphing-4-enine (RHEA:70251)

Enzymes curated in Swiss-Prot (9 proteins, 7 organisms):
- Homo sapiens (Human): GBA1, Lysosomal acid glucosylceramidase (P04062; physiological direction left-to-right; experimental; PMID:33361282); GBA3, Cytosolic beta-glucosidase (Q9H227; physiological direction left-to-right and right-to-left; curator inference; PMID:33361282)
- Bos taurus (Bovine): GBA1, Lysosomal acid glucosylceramidase (Q2KHZ8; physiological direction left-to-right; by similarity)
- Cavia porcellus (Guinea pig): Gba3, Cytosolic beta-glucosidase (P97265; physiological direction left-to-right and right-to-left; by similarity)
- Mus musculus (Mouse): Gba1, Lysosomal acid glucosylceramidase (P17439; physiological direction left-to-right; by similarity)
- Pan troglodytes (Chimpanzee): GBA1, Lysosomal acid glucosylceramidase (Q9BDT0; physiological direction left-to-right; by similarity)
- Pongo abelii (Sumatran orangutan) (Pongo pygmaeus abelii): GBA1, Lysosomal acid glucosylceramidase (Q5R8E3; physiological direction left-to-right; by similarity); GBA3, Cytosolic beta-glucosidase (Q5RF65; physiological direction left-to-right and right-to-left; by similarity)
- Sus scrofa (Pig): GBA1, Lysosomal acid glucosylceramidase (Q70KH2; physiological direction left-to-right; by similarity)

Literature: PMID:33361282
